Antagonism, Smoothened receptor leads to Decrease, Smoothend relocation and activation
Key event relationship 2734, AOP-Wiki
Upstream event: Antagonism, Smoothened receptor
Downstream event: Decrease, Smoothend relocation and activation

Taxa (evidence): human (low), mouse (high)
Life stages: Embryo (high)
Sex: Unspecific

Part of:
- Antagonism of Smoothened receptor leading to orofacial clefting (AOP 460)

Description:
The Smoothened (SMO) receptor is Class F G protein coupled receptor involved in signal transduction of the Sonic Hedgehog (SHH) pathway. It includes distinct functional groups including ligand binding pockets, cysteine rich domain (CRD), transmembrane helix (TM), extracellular loop (ECL), intracellular loop (ICL), and a carboxyl-terminal tail (C-term tail) (Arensdorf, Marada et al. 2016). SMO signaling is dependent upon its relocation to a subcellular location. This relocation occurs in the primary cilium (PC) in vertebrates (Huangfu and Anderson 2005). Relocation of SMO to the PC typically occurs within ~20 minutes of agonist stimulation (Arensdorf, Marada et al. 2016).
In the absence of SHH ligand, the Patched (PTCH) receptor suppresses the activation of SMO. When HH ligand binds to PTCH, suppression on SMO is released and SMO can relocate, accumulate, and signal to intracellular effectors (Denef, Neubüser et al. 2000, Rohatgi and Scott 2007). It has been shown that SMO localization to the tip of the primary cilia is essential for the SHH signaling cascade in vertebrates (Corbit, Aanstad et al. 2005, Rohatgi, Milenkovic et al. 2007, Rohatgi, Milenkovic et al. 2009). The exact mechanism through which PTCH and SMO interact is not known.

Evidence collection:
Pubmed was used as the primary database for evidence collection. Searches are organized by the date and search terms used in the supplementary table. Search results were initially screened through review of the title and abstract for potential for data relating antagonism of SMO and SMO relocation. Each selected publication and its’ data were then examined to determine if support or lack thereof existed for this KER. Papers that did not show any data relating to this KER were discarded. The search is detailed below in Table 1.
Table 1: KER 2734 evidence collection strategy

Biological plausibility:
SMO signaling is dependent upon its relocation to a subcellular location. This relocation occurs in the primary cilium (PC) in vertebrates (Huangfu and Anderson 2005). It has been shown that SMO localization to the tip of the primary cilia is essential for the SHH signaling cascade in vertebrates (Corbit, Aanstad et al. 2005, Rohatgi, Milenkovic et al. 2007, Rohatgi, Milenkovic et al. 2009)

Empirical evidence:
- In vitro
- NIH 3t3 (murine fibroblast) were used to study the effects of three SHH pathway antagonists, SANT 1, SANT2, and cyclopamine on SMO localization using fluorescent microscopy. Cells were treated with increasing concentrations of the antagonists in the presence of SHH ligand. SANT1 and SANT2 both blocked SMO localization in the cilia with IC50 values of 5 and 13nM respectively. Cyclopamine did not inhibit the accumulation of SMO in the cilia even when dosed at 5-10µm (>10 fold above kd). All three antagonists inhibited SHH pathway transduction and target gene expression (Rohatgi, Milenkovic et al. 2009).
- A small molecule screen of 10,000 compounds identified six inhibitors of SHH signaling, four of which bind directly to SMO (SANT1-4). Screening was conducted using NIH 3T3 SHH LightII cells cultured in media conditioned from HEK 293 transfected to stably express Shh-N. Cells were dosed with the compound library at 0.714ug/ml and SHH activity was quantified at 30h using Renilla luciferase activity. A fluorescent binding assay using BODIPY-cyclopamine was used to verify binding to SMO for the SANT compounds. Dose response reported as IC50 for the inhibition of SHH signaling was conducting in NIH 3T3 SHH light2, NIH 3T3 SmoA1-Light2, P2 Ptch1-/- (mouse embryonic fibroblasts) (Chen, Taipale et al. 2002).
Compound/Cell | SHH-Light2 (nM) | SmoA1-Light2 (nM) | Ptch1-/- (nM)
SANT-1 | 20 | 30 | 20
SANT-2 | 30 | 70 | 50
SANT-3 | 100 | 80 | 80
SANT-4 | 200 | 300 | 300
-
- Direct binding of cyclopamine to SMO was verified using a photoaffinity form of cyclopamine (PA-cyclopamine). PA-cyclopamine had previously been shown to inhibit SHH signaling in NIH 3T3 Shh-LightII cells with similar IC50 values to cyclopamine (300nm and 150nm respectively) (Taipale, Chen et al. 2000). Binding to SMO was verified using a COS-1 (fibroblast, monkey) line transfected to over express SMO. The location of cyclopamine binding was further investigated using BODIPY- cyclopamine and COS-1 cells modified to lack either a N-terminal, extracellular cysteine-rich domain, or the cytoplasmic C terminal of SMO. The findings support that cyclopamine does not require these domains and instead binds directly to the heptahelical domain (Chen, Taipale et al. 2002).
- To investigate whether SMO localization is regulated by SHH, a renal epithelial MDCK (Madin-Darby canine kidney) line was engineered to express Myc-tagged SMO. Following culture for 1hr in SHH conditioned media SMO presence in the primary cilium is upregulated while cells cultured in the presence of cyclopamine see a downregulation of SMO in the primary cilia (Corbit, Aanstad et al. 2005)
- To determine whether PTCH1 regulates localization of SMO MEFs from PTCH1-/- mice were used. These showed SHH activity and SMO localization in the primary cilium in the absence of SHH ligand or SAG. Reintroduction of PTCH1 via a retrovirus suppressed SHH activity and prevented SMO accumulation in primary cilia (Rohatgi and Scott 2007)
- A high content assay to detect compounds that block SMO accumulation to the primary cilia in the presence of SHH was used to screen a library of ~5600 compounds. This screen identified 26 hits with DY131 and its analog GSK4716 further investigated as potent hits. These compounds inhibited SHH induced accumulation of SMO::EGFP with IC50s of 0.8um and 2um respectively. DY131 and GSK4716 both inhibited the activation of a Glireporter with IC50s of 2um and 10um respectively (Wang, Arvanites et al. 2012).
- In vivo
- Two-week-old mice were dosed with 40mg/kg vismodegib (GDC-0449) via ip injection twice a day for 3 consecutive days. Quantification of immunofluorescence and ciliary length showed that like SMOfl/+ mice, ciliary M71/M72 OR was reduced while cilia lengths were not changed. To determine if SMO regulates ciliary localization an OMP-CRE mouse line was used. It was found that immunofluorescence of M71/M72 was reduced in both SMOfl/+, SMOfl/fl, as compared to SMO+/+ control (Maurya, Bohm et al. 2017).
- Cyclopamine was found to inhibit SHH signaling in White leghorn neural plate explants. Explants were dissected from stage 9-10 embryo chicks and cultured in collagen gels. Tissues were cultured in Shh-N media from COS-1 cells. Cyclopamine was dissolved in ethanol and added to test tissues. Tissues were fixed at 24-29hr and processed for immunofluorescence. 120nm cyclopamine was found to repress SHH induction as determined by Pax7 repression and the blockage of floor plate and motor neuron induction (Incardona, Gaffield et al. 1998).
-
- Multiple ciliopathies associated with clefting in humans including Meckel-Gruber syndrome (OMIM 249000) and Ellis-van Creveld syndrome (OMIM 225500)(Brugmann, Cordero et al. 2010)

Uncertainties and inconsistencies:
While we know that entry to the cilia is tightly controlled, the exact mechanism of SMO ciliary trafficking is not fully understood. The PC is separated from the plasma membrane by the ciliary pockets and the transition zone which function together to regulate the movement of lipids and proteins in and out of the organelle (Goetz, Ocbina et al. 2009, Rohatgi and Snell 2010). The SHH receptor PTCH contains a ciliary localization sequence in its’ carboxy tail. Localization of PTCH to the PC is essential for inhibition of SMO as deletion of the CLS in PTCH prevents PTCH localization as well as inhibition of SMO (Kim, Hsia et al. 2015) (53). SMO also contains a CLS, but only accumulates in the PC upon ligand binding (Corbit, Aanstad et al. 2005). The entry of SMO into the PC is thought to occur either laterally through the ciliary pockets or internally via recycling endosomes (Milenkovic, Scott et al. 2009). Once inside the PC, SMO can diffuse freely, however it will usually accumulate in specific locations depending upon its’ activation state. Inactive SMO will accumulate more at the base of the PC while active SMO will accumulate in the tip of the PC (Milenkovic, Weiss et al. 2015).
An endogenous ligand for SMO has not been discovered although evidence for one exists and that PTCH controls SMO by controlling its’ availability or accessibility. To support this, it has been shown that PTCH and SMO do not physically interact (Chen and Struhl 1998). PTCH acts catalytically with SMO with one PTCH receptor capable of controlling many (~50) SMO receptors (Taipale, Cooper et al. 2002). Since PTCH includes a sterol sensing domain and shares characteristics of ancient bacterial transporters, a model of PTCH functioning by pumping a sterol-like MSO regulator has been proposed (Mukhopadhyay and Rohatgi 2014). SMO is constitutively active in the absence of PTCH suggesting that the elusive molecule is an agonist (Rohatgi and Scott 2007). Conversely, the discovery that oxysterols bind to the CRD binding domain acting as positive modulators suggest that the molecule could be an agonist with PTCH functioning to sequester away or limit cellular concentration (Corcoran and Scott 2006, Nachtergaele, Mydock et al. 2012)
The activity of SMO is controlled by ligand binding (Kobilka 2007). Two separate binding pockets, one in the groove of the extracellular CRD and the other in the helices of the TMD have been identified (Nachtergaele, Mydock et al. 2012, Rana, Carroll et al. 2013, Wang, Wu et al. 2013, Byrne, Sircar et al. 2016, Huang, Zheng et al. 2018). These two binding pockets have been shown to interact in an allosteric manner (Nachtergaele, Mydock et al. 2012). The binding pocket in the helices of the TMD binds several SMO agonists including SAG as well as antagonists Vismodegib and Sonidegib. The CRD binding pocket binds cholesterol and its’ oxidized derivates (Byrne, Luchetti et al. 2018). The antagonist cyclopamine binds to the TMD binding pocket and inhibits SHH signal transduction. However, in mSMO carrying the mutations D477G/E552K that disable the TMD binding pocket, cyclopamine binds to the CRD pocket and activates the pathway (Huang, Nedelcu et al. 2016). To date several oxysterols including 20(S)-hydroxylcholesterol, 22(S)-hydroxylcholesterol, 7-keto-25-hydroxylcholesterol and 7-keto-27-hydroxylcholesterol have been identified as activators of SMO (Dwyer, Sever et al. 2007, Nachtergaele, Mydock et al. 2012, Myers, Sever et al. 2013). A binding site for 24(S),25-epoxycholesterol has been identified in the TMD pocket using cryo-EM of SMO in complex with 24(S),25-epoxycholesterol (Qi, Liu et al. 2019).
While it is well understood that cyclopamine is an antagonist of SMO, contradictory in vivo data was found regarding whether cyclopamine blocks SMO relocation to the primary cilia. Rohatgi et al used NIH 3T3s cell and found that cyclopamine did not inhibit the accumulation of SMO in the cilia even when dosed at 5-10um (>10 fold above kd). All three antagonists inhibited SHH pathway transduction and target gene expression (Rohatgi, Milenkovic et al. 2009). Corbit et al used a renal epithelial MDCK (Madin-Darby canine kidney) line was engineered to express Myc-tagged SMO. Following culture for 1hr in SHH conditioned media SMO presence in the primary cilium is upregulated while cells cultured in the presence of cyclopamine see a downregulation of SMO in the primary cilia (Corbit, Aanstad et al. 2005). Further work is required to determine if SMO antagonism via cyclopamine results in decrease in SMO relocation.

Quantitative understanding:
The data presented in support of this KER includes both in vitro and in vivo studies. The in vivo work identifies multiple antagonists of SMO and validates that they directly bind to SMO. These studies also offer data to show that antagonism of SMO causes a down regulation in SMO relocation the primary cilia. Dose dependent SMO localization is seen in the studies performed by Rohtagi et al 2009 and Chen et al 2002.The response time of SMO antagonism and subsequent time for a decrease in SMO relocation and activation has not been reported. No dose dependent in vivo data for antagonism of SMO and relocation to the cilia was found and all in vivo evidence is conducted under steady state exposure. Dose response data for disruption of SHH using the antagonists exists and is well charactered however quantification of ciliary relocation is lacking. Further studies are needed to expand our quantitative understanding of this linkage.

Response-response relationship:
No studies identified

Time scale:
Relocation of SMO to the PC typically occurs within ~20 minutes of agonist stimulation (Arensdorf, Marada et al. 2016). No data was found on how fast antagonism of SMO will stop its’ relocation to the primary cilia.

Feedback loops:
None identified

Taxonomic applicability:
The relationship between antagonism of SMO and a decrease in SMO relocation and activation has been shown repeatedly in mice models as detailed in the empirical evidence section. The relationship is biologically plausible in human, but to date no specific experiments have addressed this question. The SHH pathway is well understood to be fundamental to proper embryonic development and that aberrant SHH signaling during embryonic development can cause birth defects indculding orofacial clefts (OFCs). For this reason, this KER is applicable to the embryonic stage with a high level of confidence.

References:
Alexandre, C., A. Jacinto and P. W. Ingham (1996). "Transcriptional activation of hedgehog target genes in Drosophila is mediated directly by the cubitus interruptus protein, a member of the GLI family of zinc finger DNA-binding proteins." Genes Dev 10(16): 2003-2013.
Arensdorf, A. M., S. Marada and S. K. Ogden (2016). "Smoothened Regulation: A Tale of Two Signals." Trends Pharmacol Sci 37(1): 62-72.
Brugmann, S. A., D. R. Cordero and J. A. Helms (2010). "Craniofacial ciliopathies: A new classification for craniofacial disorders." Am J Med Genet A 152A(12): 2995-3006.
Byrne, E. F. X., G. Luchetti, R. Rohatgi and C. Siebold (2018). "Multiple ligand binding sites regulate the Hedgehog signal transducer Smoothened in vertebrates." Current Opinion in Cell Biology 51: 81-88.
Byrne, E. F. X., R. Sircar, P. S. Miller, G. Hedger, G. Luchetti, S. Nachtergaele, M. D. Tully, L. Mydock-McGrane, D. F. Covey, R. P. Rambo, M. S. P. Sansom, S. Newstead, R. Rohatgi and C. Siebold (2016). "Structural basis of Smoothened regulation by its extracellular domains." Nature 535(7613): 517-522.
Chen, J. K., J. Taipale, M. K. Cooper and P. A. Beachy (2002). "Inhibition of Hedgehog signaling by direct binding of cyclopamine to Smoothened." Genes Dev 16(21): 2743-2748.
Chen, J. K., J. Taipale, K. E. Young, T. Maiti and P. A. Beachy (2002). "Small molecule modulation of Smoothened activity." Proc Natl Acad Sci U S A 99(22): 14071-14076.
Chen, Y. and G. Struhl (1998). "In vivo evidence that Patched and Smoothened constitute distinct binding and transducing components of a Hedgehog receptor complex." Development 125(24): 4943-4948.
Corbit, K. C., P. Aanstad, V. Singla, A. R. Norman, D. Y. R. Stainier and J. F. Reiter (2005). "Vertebrate Smoothened functions at the primary cilium." Nature 437(7061): 1018-1021.
Corcoran, R. B. and M. P. Scott (2006). "Oxysterols stimulate Sonic hedgehog signal transduction and proliferation of medulloblastoma cells." Proc Natl Acad Sci U S A 103(22): 8408-8413.
Denef, N., D. Neubüser, L. Perez and S. M. Cohen (2000). "Hedgehog induces opposite changes in turnover and subcellular localization of patched and smoothened." Cell 102(4): 521-531.
Dwyer, J. R., N. Sever, M. Carlson, S. F. Nelson, P. A. Beachy and F. Parhami (2007). "Oxysterols are novel activators of the hedgehog signaling pathway in pluripotent mesenchymal cells." J Biol Chem 282(12): 8959-8968.
Goetz, S. C., P. J. Ocbina and K. V. Anderson (2009). "The primary cilium as a Hedgehog signal transduction machine." Methods Cell Biol 94: 199-222.
Heyne, G. W., C. G. Melberg, P. Doroodchi, K. F. Parins, H. W. Kietzman, J. L. Everson, L. J. Ansen-Wilson and R. J. Lipinski (2015). "Definition of critical periods for Hedgehog pathway antagonist-induced holoprosencephaly, cleft lip, and cleft palate." PLoS One 10(3): e0120517.
Huang, P., D. Nedelcu, M. Watanabe, C. Jao, Y. Kim, J. Liu and A. Salic (2016). "Cellular Cholesterol Directly Activates Smoothened in Hedgehog Signaling." Cell 166(5): 1176-1187.e1114.
Huang, P., S. Zheng, B. M. Wierbowski, Y. Kim, D. Nedelcu, L. Aravena, J. Liu, A. C. Kruse and A. Salic (2018). "Structural Basis of Smoothened Activation in Hedgehog Signaling." Cell 174(2): 312-324.e316.
Huangfu, D. and K. V. Anderson (2005). "Cilia and Hedgehog responsiveness in the mouse." Proc Natl Acad Sci U S A 102(32): 11325-11330.
Incardona, J. P., W. Gaffield, R. P. Kapur and H. Roelink (1998). "The teratogenic Veratrum alkaloid cyclopamine inhibits sonic hedgehog signal transduction." Development 125(18): 3553-3562.
Kim, J., E. Y. Hsia, A. Brigui, A. Plessis, P. A. Beachy and X. Zheng (2015). "The role of ciliary trafficking in Hedgehog receptor signaling." Sci Signal 8(379): ra55.
Kobilka, B. K. (2007). "G protein coupled receptor structure and activation." Biochimica et Biophysica Acta (BBA) - Biomembranes 1768(4): 794-807.
Maurya, D. K., S. Bohm and M. Alenius (2017). "Hedgehog signaling regulates ciliary localization of mouse odorant receptors." Proc Natl Acad Sci U S A 114(44): E9386-e9394.
Milenkovic, L., M. P. Scott and R. Rohatgi (2009). "Lateral transport of Smoothened from the plasma membrane to the membrane of the cilium." J Cell Biol 187(3): 365-374.
Milenkovic, L., L. E. Weiss, J. Yoon, T. L. Roth, Y. S. Su, S. J. Sahl, M. P. Scott and W. E. Moerner (2015). "Single-molecule imaging of Hedgehog pathway protein Smoothened in primary cilia reveals binding events regulated by Patched1." Proc Natl Acad Sci U S A 112(27): 8320-8325.
Millington, G., K. H. Elliott, Y. T. Chang, C. F. Chang, A. Dlugosz and S. A. Brugmann (2017). "Cilia-dependent GLI processing in neural crest cells is required for tongue development." Dev Biol 424(2): 124-137.
Mukhopadhyay, S. and R. Rohatgi (2014). "G-protein-coupled receptors, Hedgehog signaling and primary cilia." Semin Cell Dev Biol 33: 63-72.
Myers, B. R., L. Neahring, Y. Zhang, K. J. Roberts and P. A. Beachy (2017). "Rapid, direct activity assays for Smoothened reveal Hedgehog pathway regulation by membrane cholesterol and extracellular sodium." Proc Natl Acad Sci U S A 114(52): E11141-E11150.
Myers, Benjamin R., N. Sever, Yong C. Chong, J. Kim, Jitendra D. Belani, S. Rychnovsky, J. F. Bazan and Philip A. Beachy (2013). "Hedgehog Pathway Modulation by Multiple Lipid Binding Sites on the Smoothened Effector of Signal Response." Developmental Cell 26(4): 346-357.
Nachtergaele, S., L. K. Mydock, K. Krishnan, J. Rammohan, P. H. Schlesinger, D. F. Covey and R. Rohatgi (2012). "Oxysterols are allosteric activators of the oncoprotein Smoothened." Nat Chem Biol 8(2): 211-220.
Nachtergaele, S., L. K. Mydock, K. Krishnan, J. Rammohan, P. H. Schlesinger, D. F. Covey and R. Rohatgi (2012). "Oxysterols are allosteric activators of the oncoprotein Smoothened." Nature Chemical Biology 8(2): 211-220.
Qi, X., H. Liu, B. Thompson, J. McDonald, C. Zhang and X. Li (2019). "Cryo-EM structure of oxysterol-bound human Smoothened coupled to a heterotrimeric Gi." Nature 571(7764): 279-283.
Rana, R., C. E. Carroll, H.-J. Lee, J. Bao, S. Marada, C. R. R. Grace, C. D. Guibao, S. K. Ogden and J. J. Zheng (2013). "Structural insights into the role of the Smoothened cysteine-rich domain in Hedgehog signalling." Nature Communications 4(1): 2965.
Rohatgi, R., L. Milenkovic, R. B. Corcoran and M. P. Scott (2009). "Hedgehog signal transduction by Smoothened: pharmacologic evidence for a 2-step activation process." Proc Natl Acad Sci U S A 106(9): 3196-3201.
Rohatgi, R., L. Milenkovic and M. P. Scott (2007). "Patched1 regulates hedgehog signaling at the primary cilium." Science 317(5836): 372-376.
Rohatgi, R. and M. P. Scott (2007). "Patching the gaps in Hedgehog signalling." Nat Cell Biol 9(9): 1005-1009.
Rohatgi, R. and W. J. Snell (2010). "The ciliary membrane." Curr Opin Cell Biol 22(4): 541-546.
Taipale, J., J. K. Chen, M. K. Cooper, B. Wang, R. K. Mann, L. Milenkovic, M. P. Scott and P. A. Beachy (2000). "Effects of oncogenic mutations in Smoothened and Patched can be reversed by cyclopamine." Nature 406(6799): 1005-1009.
Taipale, J., M. K. Cooper, T. Maiti and P. A. Beachy (2002). "Patched acts catalytically to suppress the activity of Smoothened." Nature 418(6900): 892-896.
Von Ohlen, T. and J. E. Hooper (1997). "Hedgehog signaling regulates transcription through Gli/Ci binding sites in the wingless enhancer." Mech Dev 68(1-2): 149-156.
Wang, C., H. Wu, V. Katritch, G. W. Han, X. P. Huang, W. Liu, F. Y. Siu, B. L. Roth, V. Cherezov and R. C. Stevens (2013). "Structure of the human smoothened receptor bound to an antitumour agent." Nature 497(7449): 338-343.
Wang, Y., A. C. Arvanites, L. Davidow, J. Blanchard, K. Lam, J. W. Yoo, S. Coy, L. L. Rubin and A. P. McMahon (2012). "Selective identification of hedgehog pathway antagonists by direct analysis of smoothened ciliary translocation." ACS Chem Biol 7(6): 1040-1048.